Module: THC complex
KEGG module M00405
Type: Structural complex
This entry has been withdrawn from the current release.

[Required orthologs, block by block]
1. complex of THO complex subunit 1 (THOC1, K12878) + THO complex subunit 2 (THOC2, K12879) + THO complex subunit 5 (THOC5, K13174) + THO complex subunit 6 (THOC6, K13175) + THO complex subunit 7 (THOC7, K13176) Genes: human THOC1, THOC2, THOC5, THOC6, THOC7; budding yeast THO2; Arabidopsis THO1, THO2, THO5, DWA1, THO7.

[Logical definition]
K12878+K12879+K13174+K13175+K13176
